Organism: Mus musculus

Ligands in cell-cell communication lists:
1. Cd99 (CD99 antigen): listed by CellChatDB v2, ConnectomeDB2025; CD99 signalling; cell-cell contact; PMID 18234675
2. Colec12 (Collectin-12): listed by ConnectomeDB2025; inferred from the human pair; PMID 22396535
3. Npdc1 (Neural proliferation differentiation and control protein 1): listed by ConnectomeDB2025; inferred from the human pair; PMID 22396535
4. Pianp (PILR alpha-associated neural protein): listed by ConnectomeDB2025; PMID 21241660

Receptor: Pilra
Protein name: Paired immunoglobulin-like type 2 receptor alpha